A drug

[Properties]
* Formula: C31H36F6N4O5P. HCl. Cl
* Exact mass: 760.1783
* Mol weight: 761.52

[Efficacy]
* Anti-emetic, Neurokinin NK1 antagonist

[Targets]
* TACR1 (NK1R)

[Pathways of the targets]
* Neuroactive ligand-receptor interaction (hsa04080)

[Class]
* Gastrointestinal agent
* DG01762  Antiemetic

Name of this drug: Fosnetupitant chloride hydrochloride (JAN/USAN)
KEGG drug D11370
Also called: Arokaris (TN)

[Classification]
* USP drug classification > Antiemetics > Emetogenic Therapy Adjuncts > Fosnetupitant
* Therapeutic category of drugs in Japan > 2  Agents affecting individual organs > 23  Digestive organ agents > 239  Miscellaneous > 2391  Antiemetics
* Drug groups > Gastrointestinal agent > DG01762  Antiemetic > DG02843  Netupitant
* Target-based classification of drugs > G Protein-coupled receptors > Rhodopsin family > Tachykinin > TACR1 (NK1R)
* New drug approvals in Japan [br08318.html] > Drugs with new active ingredients

[Comment]
* Therapeutic category: 2391
* Chemical structure group: DG02843
* Product (DG02843): D11370<JP>

[Cross-references]
* CAS: 1643757-72-5
* PubChem: 384585348
